# O-1-Alk-1-enyl-2-acyl-sn-glycero-3-phosphoethanolamine + Choline <=> Plasmenylcholine + Ethanolamine
KEGG reaction R07386

## Equation
O-1-Alk-1-enyl-2-acyl-sn-glycero-3-phosphoethanolamine + Choline <=> Plasmenylcholine + Ethanolamine

## Compounds
Choline (C00114, C5H14NO)
Ethanolamine (C00189, C2H7NO)
Plasmenylcholine (C00958, C11H21NO7PR2)
O-1-Alk-1-enyl-2-acyl-sn-glycero-3-phosphoethanolamine (C04756, C8H14NO7PR2)

## Substrate-product pairs
Choline / Plasmenylcholine (RC00017)
Ethanolamine / O-1-Alk-1-enyl-2-acyl-sn-glycero-3-phosphoethanolamine (RC00017)
Plasmenylcholine / O-1-Alk-1-enyl-2-acyl-sn-glycero-3-phosphoethanolamine (RC02950)

## Pathways
Ether lipid metabolism (map00565)

## Enzymes
(EC 2.6.-.-)

## Cross-references
RHEA: 36194
